Automatic matches of the figure's words to Homo sapiens gene names (unchecked): TP53, STAT5B, ZEB1, FBXW7, IGF1R, EGR1, CHUK, RB1, CD44, SP1, PRKCA, CCND2, MAPK1, BCL2L1, BDNF, SIRT1, GSK3B, EP300, CREB1, MAPK8, FOXO1, FGF2, SREBF1, MTOR, SCARB1, PTEN, FOXO3, CDK6, RHEB, TSC2, IRS1, SYK, BCR, CD19, RBL2, BAD, MDM2

Caption: miRNA-mRNA regulatory network analysis and screening of the hub miRNAs. (A) miRNA-mRNA regulatory network of down-regulated miRNAs and core genes selected by PPI network. (B) The contribution of each down-regulated miRNA. (C) PI3K/Akt signaling pathway (red represent target genes which are regulated by miR-223-3p)
Paper: Bioinformatics analysis and experimental validation of potential targets and pathways in chronic kidney disease associated with renal fibrosis. Cui Huimin, et al. J Transl Med. 2025;23(NA). PMC11967072, F5
Pathway figure: miRNA-mRNA regulatory network analysis and screening of the hub miRNAs
